Pathway figure: Updated model of iMCD pathogenesis
Paper: Novel insights and therapeutic approaches in idiopathic multicentric Castleman disease. David C. Fajgenbaum. Hematology Am Soc Hematol Educ Program. 2018 Nov 30;2018(1):318-325. PMC6245974, F2

Caption: Updated model of iMCD pathogenesis. Three hypothesized mechanisms may be responsible for the iMCD cytokine and chemokine storm: first, the autoimmune/autoinflammatory hypothesis involves (1a) auto-antibodies triggering proinflammatory cytokine release by antigen-presenting cells that induce the as-yet-unknown hypercytokine-secreting cell to release IL-6 or other pathologic cytokines; (1b/c) dysregulated signaling in an antigen presenting cell or other as-yet-unknown hypercytokine-secreting cell releasing IL-6 or other pathologic cytokines, or (1d) a defect in the regulation of activated inflammatory cells. The cytokine and chemokine storm is perpetuated by positive feedback of IL-6, other pathologic cytokines, and/or possibly further auto-antibody stimulation. Second, the paraneoplastic syndrome hypothesis involves a somatic mutation in benign or malignant cells inside or outside of the lymph node that causes constitutive cytokine release. Preliminary data suggest these may be lymph node stromal cells. Third, the pathogen hypothesis involves either infection with HHV-8 that is clinically undetectable, a novel virus, or another pathogen signaling proinflammatory cytokines. An active infection by a single virus is less likely based on preliminary data generated from pathogen discovery studies. Regardless of the etiology, the cytokine and chemokine storm is the common pathway that results in the subsequent clinical and histopathological features of iMCD. AAB, autoantibodies; AIHA, autoimmune hemolytic anemia; AIT, autoimmune thrombocytopenia; LAD, lymphadenopathy; PMN, polymorphic neutrophil. Adapted from Fajgenbaum et al.
